Identification of metastasis driver genes by massive parallel sequencing of successive steps of breast cancer progression
Identification of metastasis driver genes by massive parallel sequencing of successive steps of breast cancer progression. Anne Bruun Krøigård, et al. PLoS One. 2018;13(1):e0189887. PMC5749725, Fig 2

CTNNA2 and CTNNA3 are both encoding α-catenins. Patient IDs are in brackets.

Possible Homo sapiens genes, matched automatically to the figure's text: OTP, LMO7, CTNNA3, CTNNA2, RHOA, FER, IGF1R, INSR, MAPK1, SMAD3, SMAD4, NLK, GIP, ERBB2
